MNXR200120: reaction in the MetaNetX namespace

Reaction: 11-O-acetylcyathatriol + NADP(+) = 11-O-acetylcyathin A3 + H(+) + NADPH
Mass and charge balanced.
EC numbers: 1.1.1

The same reaction in each source database:
- MetaCyc RXN-23557: 11-O-acetylcyathatriol + NADP+ => 11-O-acetylcyathin A3 + NADPH + H+
